EC 3.1.6.8: cerebroside-sulfatase (BRENDA) (part 2 of 3)
Reaction: a cerebroside 3-sulfate + H2O = a cerebroside + sulfate

KM:
- 0.06 mM for cerebroside 3-sulfate (in presence of 10 mM sodium formate); Homo sapiens, Oryctolagus cuniculus [Stinshoff 1975, Waheed 1980]
- 0.07 mM for cerebroside 3-sulfate (depends on taurocholate concentrations); Bos taurus [Jefrey 1973]
- 0.07 mM for cerebroside 3-sulfate (in presence of 2 mM taurocholate); Bos taurus [Jefrey 1973]
- 0.1-0.2 mM for cerebroside 3-sulfate; Homo sapiens [Porter 1972]
- 0.105 mM for cerebroside 3-sulfate; Sus scrofa [Mehl 1968]
- 0.175 mM for p-nitrocatechol sulfate (in milt plasma with 60 nM AgNO3); Acipenser gueldenstaedtii [Sarosiek 2004]
- 0.2 mM for cerebroside 3-sulfate; Homo sapiens [Stevens 1975]
- 0.2-0.5 mM for 1-O-Alkyl-2-O-acyl-3-O-(beta-D-galactopyranoside-3'-sulfate)-glycerol; Homo sapiens [Fluharty 1974]
- 0.26 mM for p-nitrocatechol sulfate; Homo sapiens [Bognar 2006]
- 0.3 mM for p-nitrocatechol sulfate (in milt plasma without sodium chloride); Acipenser gueldenstaedtii [Sarosiek 2004]
- 0.35 mM for p-nitrocatechol sulfate; Oryctolagus cuniculus [Waheed 1980]
- 0.43 mM for 4-nitrocatechol sulfate (seminal plasma); Sus scrofa [Gadella 1992]
- 0.45 mM for p-nitrocatechol sulfate (in milt plasma with 160 mM sodium chloride); Acipenser gueldenstaedtii [Sarosiek 2004]
- 0.47 mM for 2-hydroxy-5-nitrophenyl sulfate; Bos taurus [Nicholls 1971]
- 0.6-3.3 mM for cerebroside 3-sulfate; Marthasterias glacialis [Mraz 1974]
- 0.6-3.3 mM for cerebroside 3-sulfate (various invertebrates, overview); Helix pomatia, Pecten jacobaeus, Patella vulgata, Lumbricus terrestris, Microcosmus sulcatus, Actinia equina, Limaria tuberculata, Blaberus fuscus, Tethya aurantium [Mraz 1974]
- 0.76 mM for pyridyl 4-sulfate; Bos taurus [Nicholls 1971]
- 0.8 mM for nitrocatechol sulfate; Oryctolagus cuniculus [Helwig 1977]
- 0.81 mM for p-nitrocatechol sulfate (in spermatozoon with 160 mM sodium chloride); Acipenser gueldenstaedtii [Sarosiek 2004]
- 1 mM for p-nitrocatechol sulfate (in spermatozoon without sodium chloride); Acipenser gueldenstaedtii [Sarosiek 2004]
- 1.06 mM for 4-nitrocatechol sulfate (sperm cell extract); Sus scrofa [Gadella 1992]
- 15.9 mM for 1-naphthyl sulfate; Oryctolagus cuniculus [Waheed 1980]
- 23 mM for Ascorbate 2-sulfate (at pH 5.6); Bos taurus [Roy 1979]
- 3 mM for p-nitrophenol sulfate; Oryctolagus cuniculus [Waheed 1980]
- 31 mM for pyridyl 3-sulfate; Bos taurus [Nicholls 1971]
- 31.8 mM for Tyrosine O-sulfate; Oryctolagus cuniculus [Waheed 1980]
- 310 mM for phenyl sulfate; Bos taurus [Nicholls 1971]
- 38 mM for 2-hydroxyphenyl sulfate; Bos taurus [Nicholls 1971]
- 4 mM for 4-methylumbelliferone sulfate; Oryctolagus cuniculus [Waheed 1980]
- 4.4 mM for 2-nitropyridyl 3-sulfate; Bos taurus [Nicholls 1971]
- 53 mM for 4-nitrophenyl sulfate; Bos taurus [Nicholls 1971]
- 53 mM for Naphthyl sulfate; Bos taurus [Nicholls 1971]
- 6.5 mM for 2-nitrophenyl sulfate; Bos taurus [Nicholls 1971]
- 6.7 mM for 4-nitrocatechol sulfate; Homo sapiens [Stevens 1975]
- 63 mM for 5,6,7,8-tetrahydro-2-naphthyl sulfate; Bos taurus [Nicholls 1971]
- 77 mM for 3-nitrophenyl sulfate; Bos taurus [Nicholls 1971]
- 8 mM for 4-Methylumbelliferyl sulfate; Homo sapiens [Stevens 1975]
- 9.5 mM for phenanthryl sulfate; Bos taurus [Nicholls 1971]

kcat:
- 0.817 s-1 for 4-Methylumbelliferyl sulfate; Homo sapiens [Stevens 1975]
- 1.45 s-1 for cerebroside 3-sulfate; Homo sapiens [Stevens 1975]
- 16.8 s-1 for 4-nitrocatechol sulfate; Homo sapiens [Stevens 1975]

Specific activity:
- The enzyme activity is similar in control and beta-carotene treated animals, 7,12-dimethylbenzanthracene administration induces remarkable increase of activity. At addition of beta-carotene to 7,12-dimethylbenzanthracene the enzyme activity shows significant decrease in all the samples examined.; Mesocricetus auratus [Baldoni 2002]
- in HEK-293 cells, HeLa cells and COS-7 cells specific activity significantly increased when co-expressed with formylglycine-generating enzyme; Homo sapiens [Takakusaki 2005]
- 0.000028 µmol/min/mg (endogenous activity in HeLa cells); Homo sapiens [Luca 2005]
- 0.00048 µmol/min/mg (arylsulfatase fused with GFP expressed in HeLa cells); Homo sapiens [Luca 2005]
- 0.00086 µmol/min/mg (before tamoxifen treatment); Homo sapiens [Oner-Iyidogan 2005]
- 0.0009 µmol/min/mg (3 months after treatment with 40 mg tamoxifen for one week); Homo sapiens [Oner-Iyidogan 2005]
- 0.00096 µmol/min/mg (arylsulfatase expressed in HeLa cells); Homo sapiens [Luca 2005]
- 0.00127 µmol/min/mg (arylsulfatase tagged with hemagglutinin expressed in HeLa cells); Homo sapiens [Luca 2005]
- 0.0013 µmol/min/mg (6 months after treatment with 40 mg tamoxifen for one week); Homo sapiens [Oner-Iyidogan 2005]
- 0.001393 µmol/min/mg (healthy female, comparison of activities at different ages); Homo sapiens [Turkmen 2001]
- 0.001593 µmol/min/mg (female with benign breast disease, comparison of activities at different ages); Homo sapiens [Turkmen 2001]
- 0.0018 µmol/min/mg (in serum); Homo sapiens [Takakusaki 2005]
- 0.00208 µmol/min/mg; Homo sapiens [Bognar 2006]
- 0.002233 µmol/min/mg (female with breast cancer, comparison of activities at different ages); Homo sapiens [Turkmen 2001]
- 0.0039 µmol/min/mg (in liver); Homo sapiens [Takakusaki 2005]
- 0.0148 µmol/min/mg (arylsulfatase A co-expressed with formylglycine-generating enzyme, in liver); Homo sapiens [Takakusaki 2005]
- 0.0272 µmol/min/mg (arylsulfatase A co-expressed with formylglycine-generating enzyme, in serum); Homo sapiens [Takakusaki 2005]
- 1.5 µmol/min/mg (nitrocatechol sulfate); Gallus gallus [Farooqui 1972]
- 135 µmol/min/mg (nitrocatechol sulfate); Oryctolagus cuniculus [Farooqui 1979]
- 1393 µmol/min/mg (healthy woman, comparison of activities at different ages); Homo sapiens [Turkmen 2001]
- 1593 µmol/min/mg (woman with benign breast disease, comparison of activities at different ages); Homo sapiens [Turkmen 2001]
- 2233 µmol/min/mg (woman with breast cancer, comparison of activities at different ages); Homo sapiens [Turkmen 2001]
- 24 µmol/min/mg (66 kDa form); Sus scrofa [Wu 2007]
- 3.633 µmol/min/mg (spermatozoon, 0.5 M acetate buffer, pH 4.9, 37°C); Acipenser gueldenstaedtii [Sarosiek 2004]
- 4.316 µmol/min/mg (milt plasma, 0.5 M acetate buffer, pH 4.9, 37°C); Acipenser gueldenstaedtii [Sarosiek 2004]
- 42 µmol/min/mg (nitrocatechol sulfate); Oryctolagus cuniculus [Helwig 1977]
- 5 µmol/min/mg (degraded enzyme); Sus scrofa [Wu 2007]
- 60 µmol/min/mg (purified enzyme, 66 kDa form); Sus scrofa [Wu 2007]
- 69.2 µmol/min/mg (nitrocatechol sulfate); Homo sapiens [Sarafian 1982]

Function:
- heteromerization of wild-type and misfolded endoplasmic reticulum-degraded arylsulfatase A polypeptides affects the quality control of wild-type arylsulfatase A subunits. Within a heteromer, the misfolded subunit exerts a dominant negative effect on the wild-type subunit. Mechanism, overview; Homo sapiens [Poeppel 2010]
- malfunction (inherited deficiency of arylsulfatase A leads to metachromatic leukodystrophy, MLD, a disease involving demyelination in the central and peripheral nervous systems, with an estimated frequency of 1 in 40000 newborns. Inherited deficiency for arylsulfatase leads to lysosomal storage of sulfated compounds and to serious diseases such as growth retardation, heart failure, and demyelination in the central nervous system); Mus musculus [Fujita 2010]
- malfunction (metachromatic leukodystrophy, MLD, is a lysosomal storage disease caused by a deficiency of the lysosomal enzyme arylsulfatase A); Homo sapiens [Schroeder 2010]
- malfunction (metachromatic leukodystrophy, MLD, is a rare inherited lysosomal storage disorder caused by the deficiency of arylsulfatase A, ARSA); Homo sapiens [Cesani 2009]
- metabolism (ArsA is involved in the modulation of a sort of signaling cascade, which affects the morphology of the cells, by binding to the HSPGs located on the cell surface); Mus musculus [Fujita 2010]
- metabolism (arylsulfatase A catalyzes the first step in the intralysosomal degradation of the sphingolipid 3-O-sulfogalactosylceramide, briefly called sulfatide); Homo sapiens [Schroeder 2010]
- physiological function (ARSA is involved in the catabolism of membrane sulfatides into galactosylceramide); Homo sapiens [Cesani 2009]
- physiological function (ArsA plays a role in the components of the extracellular matrix. ArsA functions as a substrate on which cells adhere and form protrusions. Coating culture plates with recombinant mouse ArsA, rmArsA, stimulates adhesion of human microvascular endothelial cells to the plate followed by the formation of cell protrusions as well as lamellipodia. rmArsA affects the architecture of the cytoskeleton, with a high density of actin filaments localized to peripheral regions of the cells and the extension of bundles of microtubules into the tips of cellular protrusions. rmArsA also affects the distribution pattern of the cell adhesion-associated proteins, integrin alpha2beta1, and paxillin. rmArsA seems to modulate signaling of basic fibroblast growth factor stimulating cytoskeletal rearrangement); Mus musculus [Fujita 2010]

Localisation:
- acrosome; Homo sapiens, Sus scrofa [Schenk 2009]
- acrosome (in the agrosomal region of round and elongating spermatids); Mus musculus [Weerachatyanukul 2003]
- cell surface (a large portion of the mammalian arylsulfatase A protein exists on the cell surface of vascular endothelial cells); Mus musculus [Fujita 2010]
- lysosome; Rattus norvegicus, Homo sapiens, Bos taurus, Sus scrofa, Oryctolagus cuniculus, Gallus gallus, Mus musculus [Wojczyk 1992, Sarafian 1982, Fluharty 1980, Fischer 1978a, Stevens 1976, Fischer 1975, Mraz 1976a, Mraz 1976b, Jefrey 1973, Stinshoff 1975, Fluharty 1974, Roy 1979, Mehl 1968, Fluharty 1978, Helwig 1977, Farooqui 1979, Waheed 1980, Farooqui 1972, Stevens 1975, Fischer 1978b, Marcao 2003, Yaghootfam 2003, Lugowska 2009, Anupriwan 2008, Matzner 2009]
- lysosome; further papers [Schroeder 2010, Schenk 2009, Cesani 2009, Poeppel 2010]
- membrane; Sus scrofa [Jimenez 2006]

Source tissue:
- the polypeptide complexes, rather than the monomers, are subject to endoplasmic reticulum quality control and, within a heteromer, the misfolded subunit exerts a dominant negative effect on the wild-type subunit; Homo sapiens [Poeppel 2010]
- brain; Homo sapiens, Gallus gallus [Stevens 1976, Farooqui 1972]
- cerebral cortex; Rattus norvegicus [Jean 2006]
- corpus luteum; Mus musculus [Anupriwan 2008]
- epididymis (immunocytochemistry of the epididymis reveals the enzyme in narrow and apical cells in the initial segment and in clear cells in all epididymal region); Mus musculus [Weerachatyanukul 2003]
- epithelial cell (highest activity of ASA); Homo sapiens [Bhattacharyya 2007]
- fibroblast; Homo sapiens [Park 1996, Yaghootfam 2004]
- HCC-1937 cell; Homo sapiens [Bhattacharyya 2007]
- kidney; Homo sapiens, Sus scrofa, Oryctolagus cuniculus, Rattus norvegicus [Stevens 1976, Stinshoff 1975, Mehl 1968, Helwig 1977, Jean 2006]
- leukocyte; Homo sapiens [Turkmen 2001, Bognar 2006, Oner-Iyidogan 2005]
- leukocyte (the mean leukocyte enzyme activity in patients with benign breast disease is slightly higher than that (14.3%) that observed in the healthy subjects. In patients with primary breast cancer the enzyme activity is significantly higher than in healthy subjects); Homo sapiens [Turkmen 2001]
- liver; Homo sapiens, Oryctolagus cuniculus, Rattus norvegicus [Sarafian 1982, Stevens 1976, Fischer 1975, Mraz 1976b, Stinshoff 1975, Fluharty 1978, Waheed 1980, Roy 1976, Christianson 2004, Kasinathan 2006, Jean 2006]
- MCF-10A cell (lowest activity of ASA); Homo sapiens [Bhattacharyya 2007]
- MCF-7 cell; Homo sapiens [Bhattacharyya 2007]
- myoepithelial cell; Homo sapiens [Bhattacharyya 2007]
- ovary; Mus musculus [Anupriwan 2008]
- placenta; Homo sapiens [Stevens 1976, Lewinski 2000, Schenk 2009]
- platelet; Homo sapiens [Park 1996]
- semen; Sus scrofa [Gadella 1992]
- seminal plasma; Sus scrofa [Gadella 1992]
- skin (fibroblasts in culture); Homo sapiens [Porter 1972]
- skin fibroblast; Homo sapiens [Chen 2001]
- skin fibroblast (human fibroblasts grown in the presence of lead acetate exhibit a 65% decrease in enzyme protein); Homo sapiens [Chen 2001]
- sperm; Mus musculus, Sus scrofa, Homo sapiens [Wu 2007, Schenk 2009]
- sperm (AS-A is a membrane protein of boar capacitated sperm); Sus scrofa [Jimenez 2006]
- sperm (the acquisition of enzyme on the sperm surface occurs during epididymal transit); Mus musculus [Weerachatyanukul 2003]
- spermatozoon; Acipenser gueldenstaedtii [Sarosiek 2004]
- spermatozoon (localized on the sperm surface, in the acrosome and postacrosomal regions); Oryctolagus cuniculus [Nikolajczyk 1992]
- sublingual gland; Mesocricetus auratus [Baldoni 2002]
- sublingual gland (oral cavity treatment with 7,12-dimethylbenzanthracene increases activity significantly in both sexes. Administration of 7,12-dimethylbenzanthracene plus beta-carotene decreases activity remarkably in female hamsters); Mesocricetus auratus [Baldoni 2002]
- submandibular gland; Mesocricetus auratus [Baldoni 2002]
- submandibular gland (oral cavity treatment with 7,12-dimethylbenzanthrracene increases activity significantly in both sexes. Administration of 7,12-dimethylbenzanthracene plus beta-carotene decreases activity slightly); Mesocricetus auratus [Baldoni 2002]
- T-47D cell; Homo sapiens [Bhattacharyya 2007]
- testis; Homo sapiens, Oryctolagus cuniculus, Mus musculus, Sus scrofa [Stevens 1976, Farooqui 1979, Nikolajczyk 1992, Weerachatyanukul 2003, Wu 2007, Schenk 2009]
- urine; Homo sapiens [Fluharty 1980, Stevens 1976, Fluharty 1974, Stevens 1975, Roy 1976]
- vas deferens (in vas deferens fluid); Mus musculus [Weerachatyanukul 2003]
- vascular endothelial cell; Mus musculus [Fujita 2010]

Post-translational modification:
- glycoprotein; Bos taurus, Homo sapiens [Nicholls 1971, Sarafian 1982]
- glycoprotein (5-10% carbohydrate content); Homo sapiens [Fluharty 1978]
- glycoprotein (A350G mutation results in a loss of a N-glycosylation site); Homo sapiens [Park 1996]
- glycoprotein (enzyme possess different number of glycans); Rattus norvegicus [Wojczyk 1992]
- glycoprotein (high-mannose-type oligosaccharide chains); Homo sapiens [Lukatela 1998]
- glycoprotein (liver: 4.6% carbohydrate); Oryctolagus cuniculus [Waheed 1980]
- glycoprotein (neuraminic acid residues involved in microheterogeneity); Homo sapiens [Stevens 1976]
- glycoprotein (testis: 20% neutral sugar, 0.8% N-acetylneuraminic acid); Oryctolagus cuniculus [Farooqui 1979]
- glycoprotein (the wild-type enzyme has three N-glycosylation sites. Only oligosaccharides at the first, Asn158, and the third, Asn350, glycosylation site are phosphorylated, whereas the second, Asn184 is not); Homo sapiens [Yaghootfam 2003]
- glycoprotein (three N-glycosylation sites and three N-linked oligosaccharide side chains at asparagine residues 158, 184, and 350, the recombinantly expressed enzyme shows a high variability of the high-mannose-type N-glycans, which prevail at all glycosylation sites, depending on the culture conditions and the cell line expressing the enzyme, overview. The composition of the glycans is largely determined by substantial trimming in the medium, the susceptibility for trimming is different for the glycans at the three N-glycosylation sites, which of the glycans is most susceptible to trimming also depends on production conditions. Structure and ligand binding analysis, overview); Homo sapiens [Schroeder 2010]
- glycoprotein (three N-glycosylation sites are used); Homo sapiens [Sommerlade 1994]
- phosphoprotein (compared to the degree of mannose-phosphorylation of the wild-type enzyme, the mutant enzyme K457R has 33%, mutant enzyme K457S has 50%, mutant enzyme K457G has 31%, mutant enzyme K433A has 95%, mutant enzyme K367A has 106% and mutant enzyme K393A has 123% of mannose-phosphorylation respectively); Homo sapiens [Yaghootfam 2003]

Variants:
- R288H, N350S and R496H are sequence alterations found in a patient with metachromatic leukodystrophy. W124ter mutation, which leads to a truncated enzyme and the mutations E382Q and C500F are found in an other patient; Homo sapiens [Yaghootfam 2004]
- R288H, N350S and R496H are sequence alterations found in a patient with metachromatic leukodystrophy. W124ter mutation, which leads to a truncated enzyme and the mutations E382Q and C500F are found in an other patient.; Homo sapiens [Yaghootfam 2004]
- characterization of pathogenic variants c.98T > C, c.195delC, c.229G > C, c.545C > G, c.674A > G, c.852T > A, and c.1274A > G, which were found when sequencing a cohort of 31 German metachromatic leukodystrophy families. Upon expression in immortalized, human multipotent mesenchymal stromal cells prepared from a patient deficient in ARSA activity, the seven mutants show ARSA activity of less than 10% when compared with wild type; Homo sapiens [Boehringer 2017]
- coating culture plates with recombinant mouse ArsA stimulates adhesion of human microvascular endothelial cells to the plate followed by the formation of cell protrusions as well as lamellipodia; Mus musculus [Fujita 2010]
- naturally occuring ARSA polymorphisms, overview; Homo sapiens [Cesani 2009]
- only substitution of Lys457 causes a reduction of phosphorylation to 33% and increases secretion of the mutant enzyme; Homo sapiens [Yaghootfam 2003]
- secretion and half-life of wild-type enzyme are reduced upon co-expression of defective P377L-pdASA; Homo sapiens [Poeppel 2010]
- sperm from AS-A null mice show a significant delay in cumulus oocyte complex dispersion, compared with wild-type sperm; Mus musculus [Wu 2007]
- study of disease-causing mutations, severe phenotype of this patient depends not only on the two disease-causing mutations, but also to some extent on the pseudodeficiency mutations; Homo sapiens [Regis 2002]
- the frameshift mutations g.445_446dupG and g.2590_2591dupC are associated with metachromatic leukodystrophy and lead 0.3% or 10% of wild type ARSA activity, respectively; Homo sapiens [Lugowska 2009]
- A212P (naturally occuring ARSA polymorphism, causes a severe peripheral neuropathy phenotype); Homo sapiens [Cesani 2009]
- A96G (mutation contributes to enzyme activity reduction); Homo sapiens [Regis 2002]
- C168stop (naturally occuring ARSA polymorphism, causes a severe peripheral neuropathy phenotype); Homo sapiens [Cesani 2009]
- C300F (the sequence alteration is found in a patient with metachromatic leukodystrophy, the mutant strongly interferes with the octamerization process of enzyme but not with its dimerization capacity); Homo sapiens [Marcao 2003]
- C493F (mutant shows 0.7% of wild type ARSA activity); Homo sapiens [Lugowska 2009]
- C500F (about 8% reduction of enzyme activity in comparison to wild-type enzyme); Homo sapiens [Yaghootfam 2004]
- C500F (about 8% reduction of enzyme activity in comparison to wild-type enzyme. Mutation found in a patient with metachromatic leukodystrophy); Homo sapiens [Yaghootfam 2004]
- C69A (The inactive mutant in complex with p-nitrocatechol sulfate mimics a reaction intermediate during sulfate ester hydrolysis by the active enzyme, without the covalent bond to the key side-chain C-alpha-formylglycine); Homo sapiens [von Bulow 2001]
- C69A (site-directed mutagenesis, the mnutant shows abolished enzyme activity and only residual binding to thr sulfoglycolipid substrate); Sus scrofa [Schenk 2009]
- C69A/K123A/K302A (site-directed mutagenesis, the mutant shows abolished substrate binding and activity); Sus scrofa [Schenk 2009]
- C69S (present at significantly higher levels in both conditioned media and within the cell when compared with wild type); Homo sapiens [Christianson 2004]
- C69S (the mutant is able to bind covalently to the substrate and hydrolyse it, but is unable to release the resulting sulfate); Homo sapiens [von Bulow 2001]
- D255H (inactive misfolded mutant D255H-ASA); Homo sapiens [Poeppel 2010]
- D335V (inactive misfolded mutant D335V-ASA); Homo sapiens [Poeppel 2010]
- D407fs (naturally occuring ARSA polymorphism, causes a severe peripheral neuropathy phenotype); Homo sapiens [Cesani 2009]
- E253K (mutation contributes to enzyme activity reduction); Homo sapiens [Regis 2002]
- E253K/T391S (mutations contribute to sum of the enzyme activity reduction ascribed to each mutation); Homo sapiens [Regis 2002]
- E307K (naturally occuring ARSA polymorphism, causes a mild peripheral neuropathy phenotype); Homo sapiens [Cesani 2009]
- E382Q (complete loss of enzyme activity in comparison to wild-type enzyme in vitro); Homo sapiens [Yaghootfam 2004]
- E382Q (complete loss of enzyme activity in comparison to wild-type enzyme in vitro. Mutation found in a patient with metachromatic leukodystrophy); Homo sapiens [Yaghootfam 2004]
- G293C (mutant shows 0.5% of wild type ARSA activity); Homo sapiens [Lugowska 2009]
- G86D (inactive misfolded mutant G86D-ASA); Homo sapiens [Poeppel 2010]
- H138D (naturally occuring ARSA polymorphism, causes a mild peripheral neuropathy phenotype); Homo sapiens [Cesani 2009]
- H231Q (mutation identified in three patients belonging to a consanguineous family with late-infantile metachromatic leukodystrophy disorder MLD. The mutation leads to changes in the pre-mRNA secondary structure and in the ArsA protein structure); Homo sapiens [Issa 2018]
- K302A (34% enzyme activity in comparison to wild-type enzyme); Homo sapiens [Yaghootfam 2003]
- K302A (34% of the activity of wild-type enzyme when expressed in BHK cells. Mutation has no effect on distribution of the enzyme activity between cell and medium); Homo sapiens [Yaghootfam 2003]
- K367A (60% enzyme activity in comparison to wild-type enzyme); Homo sapiens [Yaghootfam 2003]
- K367A (60% of the activity of wild-type enzyme when expressed in BHK cells. Mutation has no effect on distribution of the enzyme activity between cell and medium. 106% of the mannose-phosphorylation of the wild-type enzyme); Homo sapiens [Yaghootfam 2003]
- K393A (39% enzyme activity in comparison to wild-type enzyme); Homo sapiens [Yaghootfam 2003]
- K393A (39% of the activity of wild-type enzyme when expressed in BHK cells. Mutation has no effect on distribution of the enzyme activity between cell and medium. 123% of the mannose-phosphorylation of the wild-type enzyme); Homo sapiens [Yaghootfam 2003]
- K393A/K395G (35% enzyme activity in comparison to wild-type enzyme); Homo sapiens [Yaghootfam 2003]
- K393A/K395G (35% of the activity of wild-type enzyme when expressed in BHK cells. Mutation has no effect on distribution of the enzyme activity between cell and medium); Homo sapiens [Yaghootfam 2003]
- K393A/K395H (30% enzyme activity in comparison to wild-type enzyme); Homo sapiens [Yaghootfam 2003]
- K393A/K395H (30% of the activity of wild-type enzyme when expressed in BHK cells. Mutation has no effect on distribution of the enzyme activity between cell and medium); Homo sapiens [Yaghootfam 2003]
- K433A (102% enzyme activity in comparison to wild-type enzyme); Homo sapiens [Yaghootfam 2003]
- K433A (102% of the activity of wild-type enzyme when expressed in BHK cells. Mutation has no effect on distribution of the enzyme activity between cell and medium. 95% of the mannose-phosphorylation of the wild-type enzyme); Homo sapiens [Yaghootfam 2003]
- K457G (7.5% enzyme activity in comparison to wild-type enzyme); Homo sapiens [Yaghootfam 2003]
- K457G (7.5% of the activity of wild-type enzyme when expressed in BHK cells. Mutation leads to an increase of enzyme activity in the medium to about 60% of total activity compared to 35% of the wild-type enzyme. 31% of the mannose-phosphorylation of the wild-type enzyme. Mutation affects phosphorylation of oligosaccharide Asn350 to a greater extent than that of oligosaccharide Asn158); Homo sapiens [Yaghootfam 2003]
- K457R (45% enzyme activity in comparison to wild-type enzyme); Homo sapiens [Yaghootfam 2003]
- K457R (45% of the activity of wild-type enzyme when expressed in BHK cells. Mutation leads to an increase of enzyme activity in the medium to about 60% of total activity compared to 35% of the wild-type enzyme. 33% of the mannose-phosphorylation of the wild-type enzyme. Mutation affects phosphorylation of oligosaccharide Asn350 to a greater extent than that of oligosaccharide Asn158); Homo sapiens [Yaghootfam 2003]
- K457S (25% enzyme activity in comparison to wild-type enzyme); Homo sapiens [Yaghootfam 2003]

References:
[Wojczyk 1992] Wojczyk, B.; Hoja, D.; Litynska, A. Purification of rat liver arylsulfatase A and its microheterogeneity assayed by crossed affinity-immunoelectrophoresis (1992), Acta Biochim. Pol., 39, 355-367.
[Nicholls 1971] Nicholls, R.G.; Roy, A.B. Arylsulfatases (1971), The Enzymes, 3rd Ed. (Boyer, P. D. , ed. ), 5, 21-41.
[Sarafian 1982] Sarafian, T.A.; Fluharty, A.L.; Kihara, H.; Helfand, G.; Edmond, J. Large scale purification of pyrogen-free human arylsulfatase A (1982), J. Appl. Biochem., 4, 126-132.
[Fluharty 1980] Fluharty, A.L.; Stevens, R.L.; Miller, R.T.; Kihara, H. Bile salt activation of cerebroside sulphate sulphohydrolase (1980), Biochem. J., 189, 45-49.
[Fischer 1978a] Fischer, G.; Jatzkewitz, H. The activator of cerebroside-sulphatase. A model of the activation (1978), Biochim. Biophys. Acta, 528, 69-76.
[Stevens 1976] Stevens, R.L.; Fluharty, A.L.; Killgrove, A.R.; Kihara, H. Microheterogeneity of arylsulfatase A from human tissues (1976), Biochim. Biophys. Acta, 445, 661-671.
[Fischer 1975] Fischer, G.; Jatzkewitz, H. The activator of cerebroside sulphatase. Purification from human liver and identification as a protein (1975), Hoppe-Seyler's Z. Physiol. Chem., 356, 605-613.
[Mraz 1976a] Mraz, W.; Fischer, G.; Jatzkewitz, H. The activator of human cerebroside sulphatase. Activating effect on the acidic forms of the sulphatases from invertebrates (1976), Hoppe-Seyler's Z. Physiol. Chem., 357, 201-206.
[Mraz 1976b] Mraz, W.; Fischer, G.; Jatzkewitz, H. The activator of cerebroside sulphatase. Lysosomal localization (1976), Hoppe-Seyler's Z. Physiol. Chem., 357, 1181-1191.
[Jefrey 1973] Jefrey, A.; Roy, A.B. The sulphatase of ox liver. XVI. A comparison of the arylsulphatase and cerebroside sulphatase activities of sulphatase A (1973), Biochim. Biophys. Acta, 293, 178-190.
[Mraz 1974] Mraz, W.; Jatzkewitz, H. Cerebroside sulphatase activity of arylsulphatases from various invertebrates (1974), Hoppe-Seyler's Z. Physiol. Chem., 355, 33-44.
[Stinshoff 1975] Stinshoff, K.; Jatzkewitz, H. Comparison of the cerebroside sulphatase and the arylsulphatase activity of human sulphatase A in the absence of activators (1975), Biochim. Biophys. Acta, 377, 126-138.
[Fluharty 1974] Fluharty, A.L.; Stevens, R.L.; Miller, R.T.; Kihara, H. Sulfoglycerogalactolipid from rat testis: a substrate for pure human arylsulfatase A (1974), Biochem. Biophys. Res. Commun., 61, 348-354.
[Porter 1972] Porter, M.T.; Fluharty, A.L.; De la Flor, S.; Kihara, H. Cerebroside sulfatase determination in cultured human fibroblasts (1972), Biochim. Biophys. Acta, 258, 769-778.
[Roy 1979] Roy, A.B. The hydrolysis of ascorbate 2-sulfate by sulfatase A (1979), Methods Enzymol., 62, 42-47.
[Mehl 1968] Mehl, E.; Jatzkewitz, H. Cerebroside 3-sulfate as a physiological substrate of arylsulfatase A (1968), Biochim. Biophys. Acta, 151, 619-627.
[Fluharty 1978] Fluharty, A.L.; Edmond, J. Arylsulfatases A and B from human liver (1978), Methods Enzymol., 50, 537-547.
[Helwig 1977] Helwig, J.J.; Farooqui, A.A.; Bollack, C.; Mandel, P. Purification and some properties of arylsulphatases A and B from rabbit kidney cortex (1977), Biochem. J., 165, 127-134.
[Farooqui 1979] Farooqui, A.A.; Srivastava, P.N. Isolation, characterization and the role of rabbit testicular arysulphatase A in fertilization (1979), Biochem. J., 181, 331-337.
[Waheed 1980] Waheed, A.; Van Etten, R.L. Chemical characterization and substrate specificity of rabbit liver aryl sulfatase A (1980), Biochim. Biophys. Acta, 614, 92-101.
[Farooqui 1972] Farooqui, A.A.; Bachhawat, B.K. Purification and properties of arylsulphatase A from chicken brain (1972), Biochem. J., 126, 1025-1033.
[Stevens 1975] Stevens, R.L.; Fluharty, A.L.; Skokut, M.H.; Kihara, H. Purification and properties of arylsulfatase. A from human urine (1975), J. Biol. Chem., 250, 2495-2501.
[Fischer 1978b] Fischer, G.; Reiter, S.; Jatzkewitz, H. Enzymic hydrolysis of sulphosphingolipids and sulphoglycerolipids by sulphatase A in the presence and absence of activator protein (1978), Hoppe-Seyler's Z. Physiol. Chem., 359, 863-866.
[Nikolajczyk 1992] Nikolajczyk, B.S.; O'Rand, M.G. Characterization of rabbit testis beta-galactosidase and arylsulfatase A: purification and localization in spermatozoa during the acrosome reaction (1992), Biol. Reprod., 46, 366-378.
[Gadella 1992] Gadella, B.M.; Colenbrander, B.; van Golde, L.M.; Lopes-Cardozo, M. Characterization of three arylsulfatases in semen: seminolipid sulfohydrolase activity is present in seminal plasma (1992), Biochim. Biophys. Acta, 1128, 155-162.
[Park 1996] Park, D.S.; Poretz, R.D.; Ricketts, M.H.; Manowitz, P. Arylsulfatase A: relationship of genotype to variant electrophoretic properties (1996), Biochem. Genet., 34, 149-161.
[Lukatela 1998] Lukatela, G.; Krauss, N.; Theis, K.; Selmer, T.; Gieselmann, V.; von Figura, K.; Saenger, W. Crystal structure of human arylsulfatase A: the aldehyde function and the metal ion at the active site suggest a novel mechanism for sulfate ester hydrolysis (1998), Biochemistry, 37, 3654-3664.
[Sommerlade 1994] Sommerlade, H.J.; Selmer, T.; Ingendoh, A.; Gieselmann, V.; von Figura, K.; Neifer, K.; Schmidt, B. Glycosylation and phosphorylation of arylsulfatase A (1994), J. Biol. Chem., 269, 20977-20981.
[Roy 1976] Roy, A.B. Sulphatases, lysosomes and disease (1976), Aust. J. Exp. Biol. Med. Sci., 54, 111-135.
[Lewinski 2000] Lewinski, K.; Chruszcz, M.; Ksiazek, D.; Laidler, P. Crystallization and preliminary crystallographic analysis of a new crystal form of arylsulfatase A isolated from human placenta (2000), Acta Crystallogr. Sect. D, 56, 650-652.
[Marcao 2003] Marcao, A.; Simonis, H.; Schestag, F.; Sa Miranda, M.C.; Gieselmann, V. Biochemical characterization of two (C300F, P425T) arylsulfatase a missense mutations (2003), Am. J. Med. Genet., 116A, 238-242.
[Weerachatyanukul 2003] Weerachatyanukul, W.; Xu, H.; Anupriwan, A.; Carmona, E.; Wade, M.; Hermo, L.; da Silva, S.M.; Rippstein, P.; Sobhon, P.; Sretarugsa, P.; Tanphaichitr, N. Acquisition of arylsulfatase A onto the mouse sperm surface during epididymal transit (2003), Biol. Reprod., 69, 1183-1192.
[Turkmen 2001] Turkmen, S.; Oner, P.; Cinar, F.; Kocak, H.; Guvenen, G.; Altun, H.; Eryavuz, Y. Evaluation of leukocyte arylsulfatase-A activity in patients with breast cancer and benign breast disease (2001), Cancer Lett., 166, 95-101.
[Baldoni 2002] Baldoni, E.; Tomassoni, D.; Traini, E.; Indraccolo, S.R.; Ricci, R.; Vitaioli, L. Sulfatides and arylsulfatase A activity in major salivary glands of hamster (Mesocricetus auratus) after adenocarcinoma induction in oral cavity (2002), Comp. Biochem. Physiol. B, 131B, 787-794.
[Regis 2002] Regis, S.; Corsolini, F.; Stroppiano, M.; Cusano, R.; Filocamo, M. Contribution of arylsulfatase A mutations located on the same allele to enzyme activity reduction and metachromatic leukodystrophy severity (2002), Hum. Genet., 110, 351-355.
[Yaghootfam 2003] Yaghootfam, A.; Schestag, F.; Dierks, T.; Gieselmann, V. Recognition of arylsulfatase A and B by the UDP-N-acetylglucosamine:lysosomal enzyme N-acetylglucosamine-phosphotransferase (2003), J. Biol. Chem., 278, 32653-32661.
[von Bulow 2001] von Bulow, R.; Schmidt, B.; Dierks, T.; von Figura, K.; Uson, I. Crystal structure of an enzyme-substrate complex provides insight into the interaction between human arylsulfatase A and its substrates during catalysis (2001), J. Mol. Biol., 305, 269-277.
[Yaghootfam 2004] Yaghootfam, A.; Baumann, N.; Schwarz, A.; Gieselmann, V. Three novel mutant arylsulfatase A alleles causing metachromatic leukodystrophy (2004), Neurochem. Res., 29, 933-942.
[Chen 2001] Chen, X.G.; Poretz, R.D. Lead causes human fibroblasts to mis-sort arylsulfatase A (2001), Toxicology, 163, 107-114.
[Christianson 2004] Christianson, T.M.; Starr, C.M.; Zankel, T.C. Overexpression of inactive arylsulfatase mutants and in vitro activation by light-dependent oxidation with vanadate (2004), Biochem. J., 382, 581-587.
[Bognar 2006] Bognar, S.K.; Foretic, B.; Furac, I.; Vukelic, Z.; Grubesic, Z. Kinetics and activity of arylsulfatase A in leukocytes derived from patients with cerebral palsy (2006), Acta Pharm., 56, 95-104.
[Sarosiek 2004] Sarosiek, B.; Ciereszko, A.; Kolman, R.; Glogowski, J. Characteristics of arylsulfatase in Russian sturgeon (Acipenser gueldenstaedti) semen (2004), Comp. Biochem. Physiol. B, 139, 571-579.
[Takakusaki 2005] Takakusaki, Y.; Hisayasu, S.; Hirai, Y.; Shimada, T. Coexpression of formylglycine-generating enzyme is essential for synthesis and secretion of functional arylsulfatase A in a mouse model of metachromatic leukodystrophy (2005), Hum. Gene Ther., 16, 929-936.
[Luca 2005] Luca, T.; Givogri, M.I.; Perani, L.; Galbiati, F.; Follenzi, A.; Naldini, L.; Bongarzone, E.R. Axons mediate the distribution of arylsulfatase A within the mouse hippocampus upon gene delivery (2005), Mol. Ther., 12, 669-679.
[Oner-Iyidogan 2005] Oner-Iyidogan, Y.; Oner, P.; Kocak, H.; Lama, A.; Gurdol, F.; Bekpinar, S.; Unur, N.; Ozbek-Kir, Z. Evaluation of leukocyte arylsulphatase a, serum interleukin-6 and urinary heparan sulphate following tamoxifen therapy in breast cancer (2005), Pharmacol. Res., 52, 340-345.
[Bhattacharyya 2007] Bhattacharyya, S.; Tobacman, J.K. Steroid sulfatase, arylsulfatases A and B, galactose-6-sulfatase, and iduronate sulfatase in mammary cells and effects of sulfated and non-sulfated estrogens on sulfatase activity (2007), J. Steroid Biochem. Mol. Biol., 103, 20-34.
[Kasinathan 2006] Kasinathan, C.; Jean, S.; Manowitz, P. Tyrosine sulfation of arylsulfatase A and its peptide (2006), Protein Pept. Lett., 13, 357-361.
[Jean 2006] Jean, S.; Kasinathan, C.; Buyske, S.; Manowitz, P. Ethanol decreases rat hepatic arylsulfatase A activity levels (2006), Alcohol. Clin. Exp. Res., 30, 1950-1955.
[Jimenez 2006] Jimenez, I.; Fierro, R.; Gonzalez-Marquez, H.; Mendoza-Hernandez, G.; Romo, S.; Betancourt, M. Carbohydrate affinity chromatography indicates that arylsulfatase-A from capacitated boar sperm has mannose and N-acetylglucosamine/sialic acid residues (2006), Arch. Androl., 52, 455-462.
[Wu 2007] Wu, A.; Anupriwan, A.; Iamsaard, S.; Chakrabandhu, K.; Santos, D.C.; Rupar, T.; Tsang, B.K.; Carmona, E.; Tanphaichitr, N. Sperm surface arylsulfatase A can disperse the cumulus matrix of cumulus oocyte complexes (2007), J. Cell. Physiol., 213, 201-211.
[Lugowska 2009] Lugowska, A.; Wlodarski, P.; Ploski, R.; Mierzewska, H.; Dudzinska, M.; Matheisel, A.; Swietochowska, H.; Tylki-Szymanska, A. Molecular and clinical consequences of novel mutations in the arylsulfatase A gene (2009), Clin. Genet., 75, 57-64.
[Anupriwan 2008] Anupriwan, A.; Schenk, M.; Kongmanas, K.; Vanichviriyakit, R.; Santos, D.C.; Yaghoubian, A.; Liu, F.; Wu, A.; Berger, T.; Faull, K.F.; Saitongdee, P.; Sretarugsa, P.; Tanphaichitr, N. Presence of arylsulfatase A and sulfogalactosylglycerolipid in mouse ovaries: localization to the corpus luteum (2008), Endocrinology, 149, 3942-3951.
[Matzner 2009] Matzner, U.; Breiden, B.; Schwarzmann, G.; Yaghootfam, A.; Fluharty, A.L.; Hasilik, A.; Sandhoff, K.; Gieselmann, V. Saposin B-dependent reconstitution of arylsulfatase a activity in vitro and in cell culture models of metachromatic leukodystrophy (2009), J. Biol. Chem., 284, 9372-9381.
[Schroeder 2010] Schroeder, S.; Matthes, F.; Hyden, P.; Andersson, C.; Fogh, J.; Mueller-Loennies, S.; Braulke, T.; Gieselmann, V.; Matzner, U. Site-specific analysis of N-linked oligosaccharides of recombinant lysosomal arylsulfatase A produced in different cell lines (2010), Glycobiology, 20, 248-259.
[Schenk 2009] Schenk, M.; Koppisetty, C.A.; Santos, D.C.; Carmona, E.; Bhatia, S.; Nyholm, P.G.; Tanphaichitr, N. Interaction of arylsulfatase-A (ASA) with its natural sulfoglycolipid substrates: a computational and site-directed mutagenesis study (2009), Glycoconj. J., 26, 1029-1045.
[Cesani 2009] Cesani, M.; Capotondo, A.; Plati, T.; Sergi, L.S.; Fumagalli, F.; Roncarolo, M.G.; Naldini, L.; Comi, G.; Sessa, M.; Biffi, A. Characterization of new arylsulfatase A gene mutations reinforces genotype-phenotype correlation in metachromatic leukodystrophy (2009), Hum. Mutat., 30, E936-E945.
[Fujita 2010] Fujita, K.; Teramura, N.; Hattori, S.; Irie, S.; Mitsunaga-Nakatsubo, K.; Akimoto, Y.; Sakamoto, N.; Yamamoto, T.; Akasaka, K. Mammalian arylsulfatase A functions as a novel component of the extracellular matrix (2010), Connect. Tissue Res., 51, 388-396.
[Poeppel 2010] Poeppel, P.; Abouzied, M.M.; Voelker, C.; Gieselmann, V. Misfolded endoplasmic reticulum retained subunits cause degradation of wild-type subunits of arylsulfatase A heteromers (2010), FEBS J., 277, 3404-3414.
[Boehringer 2017] Boehringer, J.; Santer, R.; Schumacher, N.; Gieseke, F.; Cornils, K.; Pechan, M.; Kustermann-Kuhn, B.; Handgretinger, R.; Schoels, L.; Harzer, K.; Kraegeloh-Mann, I.; Mueller, I. Enzymatic characterization of novel arylsulfatase A variants using human arylsulfatase A-deficient immortalized mesenchymal stromal cells (2017), Hum. Mutat., 38, 1511-1520 .
[Issa 2018] Issa, A.B.; Feki, F.K.; Jdila, M.B.; Khabou, B.; Rhouma, B.B.; Ammar-Keskes, L.; Triki, C.; Fakhfakh, F. Clinical, molecular, and computational analysis showed a novel homozygous mutation among the substrate-binding site of ARSA protein in consanguineous family with late-infantile MLD (2018), J. Mol. Neurosci., 66, 17-25 .